Pathway figure: Adverse effect of melatonin on the AR pathway
Paper: The inhibitory effect of melatonin on human prostate cancer. Dexin Shen, et al. Cell Commun Signal. 2021;19:34. PMC7962396, F1

Caption: Adverse effect of melatonin on the AR pathway. (1) The AR pathway. Androgen triggered the dissociation of AR and HSPs. AR and androgen formed complexes and were transported into nuclear. Nuclear AR complexes bound to the ARE region of hormone-dependent genes to start the transcription. (2) Melatonin mediated the AR nuclear exclusion via a Gi/cGMP/Ca2+/PKC pathway. Melatonin stimulated Gi protein to enhance the production of cGMP. cGMP induced the intracellular flux of Ca2+. Ca2+ activated PKC and PKC promoted the nuclear exclusion of AR. RGS proteins (RGS4, RGS10) exerted adverse effects on this pathway. (3) The potential involvement of Gq protein in AR nuclear exclusion. Melatonin activated phospholipase C (PLC) to generate inositoltriphosphate (IP3) and diacylglycerol (DAG) which contributed to the intracellular flux of Ca2+. Activated Gq protein presumably stimulated PLC or (PLD) to promote AR nuclear exclusion, and the process was inhibited by RGS4
